MIBiG BGC0001542: cercosporin

Organism: Cercospora zeina (NCBI taxon 348901)
Biosynthetic class: PKS
Locus: KY656140.1
Annotation: completeness unknown, quality questionable.

Compounds
- cercosporin: C29H26O10, 534.1526 Da; SMILES C[C@H](CC1=C(C(=C2C(=O)C=C3C4=C5C(=CC(=O)C6=C(C(=C(C(=C56)C1=C42)C[C@@H](C)O)OC)O)OCO3)O)OC)O; bioactivity: antibacterial at 2.5 µg/mL, phytotoxic at 25.0 µg/mL

Genes, in cluster order
- CTB8 (ARU80376.1; 399 aa, - strand): zinc finger transcription factor
- CTB5 (ARU80378.1; 461 aa, + strand): oxidoreductase. predicted role: biosynthetic, additional
- CTB3 (ARU80379.1; 872 aa, - strand): cercosporin toxin biosynthesis protein. predicted role: other
- CTB1 (ARU80380.1; 2195 aa, + strand): polyketide synthase. predicted role: biosynthetic; domain order SAT - PKS_KS(Iterative-KS) - PKS_AT - PT - PP-binding - PP-binding - Thioesterase
- CTB2 (ARU80381.1; 452 aa, + strand): O-methyltransferase. predicted role: biosynthetic, additional
- CTB4 (ARU80382.1; 514 aa, - strand): MFS transporter. predicted role: transport
- CTB6 (ARU80383.1; 354 aa, - strand): reductase. predicted role: biosynthetic, additional; domain order NAD_binding_4

References: PMID 28535078, doi:10.1016/0048-4059(78)90029-2